Enzyme: triphosphatase
EC 3.6.1.25
Class: Hydrolases > Acting on acid anhydrides > In phosphorus-containing anhydrides
Systematic name: triphosphate phosphohydrolase
Also called: inorganic triphosphatase

Reaction:
  triphosphate + H2O = diphosphate + phosphate

Reactions in KEGG:
  Triphosphate + H2O <=> Diphosphate + Orthophosphate (R00138)

Substrates:
  triphosphate; H2O

Products:
  diphosphate; phosphate

Orthologs:
  triphosphatase (ygiF, K18446): E. coli ygiF

History:
  EC 3.6.1.25 created 1976

References:
  Kulaev IS et al. Localization of polyphosphatase hydolyzing polyphosphates to orthophosphate in subcellular structures of Neurospora crassa. Biochemistry (Moscow) 37:190-194 (1972)
  Umnov AM et al. A comparative characterisation of the polyphosphatases of Neurospora crassa and some other organisms. Biochemistry (Moscow) 39:309-312 (1974)
